Pathway: tRNA-queuosine biosynthesis
Organism: Desulfitobacterium hafniense (strain Y51)

Class: tRNA modification

Member: S-adenosylmethionine:tRNA ribosyltransferase-isomerase, gene queA (DSY2464), UniProt Q24UN9, EC 2.4.99.17
  7-aminomethyl-7-carbaguanosine(34) in tRNA + S-adenosyl-L-methionine = epoxyqueuosine(34) in tRNA + adenine + L-methionine + 2 H(+) [RHEA:32155]
  Location: Cytoplasm
  Function: Transfers and isomerizes the ribose moiety from AdoMet to the 7-aminomethyl group of 7-deazaguanine (preQ1-tRNA) to give epoxyqueuosine (oQ-tRNA).
  Evidence for the pathway: by sequence model
